# GORASP2 (golgi reassembly stacking protein 2)

Organism: Homo sapiens
Source: PhosphoSitePlus regulatory sites

Modified sites with a known effect (2):
- K50 acetylation: INGSRLNkDNDTLKD | function: molecular association, regulation | protein binding: GRASP55 (disrupted) | note: Golgi fragmentation, K50 deacetylation is required for post-mitotic Golgi structure formation, GRASP55 deacetylation facilitates self-interaction | PMID 31604796
- S189 phosphorylation: SAWGGEGsLGCGIGY | domain GRASP55_65 | function: protein conformation | note: inhibits tethering | PMID 24505136

Protein type: Motility/polarity/chemotaxis; Vesicle
UniProt: Q9H8Y8
